EC 1.4.3.25: L-arginine oxidase

Class: Oxidoreductases (EC 1.-.-.-) > Acting on the CH-NH2 group of donors (EC 1.4.-.-) > With oxygen as acceptor (EC 1.4.3.-)
Reaction catalysed:
- L-arginine + O2 + H2O = 5-guanidino-2-oxopentanoate + H2O2 + NH4(+)
Rhea reactions: L-arginine + O2 + H2O = 5-guanidino-2-oxopentanoate + H2O2 + NH4(+) (RHEA:51404)
Comments:
- The enzyme from cyanobacteria can also act on other basic amino acids with lower activity.
- The enzyme from the bacterium Pseudomonas sp. TPU 7192 is highly specific.
Cofactors recorded on its proteins: FAD (4)
Pathways recorded on its proteins:
- Amino-acid degradation; L-tryptophan degradation via pyruvate pathway (3)

Swiss-Prot proteins (4 in 4 organisms):
- Hebeloma cylindrosporum: S4S6Z0
- Homo sapiens (Human): IL4I1 (Q96RQ9)
- Mus musculus (Mouse): Il4i1 (O09046)
- Mus spretus (Western Mediterranean mouse) (Mus musculus spretus): Il4i1 (O08615)
